Compound: N-Acyl-L-tryptophan
KEGG compound C23151

[Properties]
* Formula: C12H11N2O3R

[Comment]
* Generic compound in reaction hierarchy

[Cross-references]
* PubChem: 528799001
